MRPL14 (mitochondrial ribosomal protein L14)
Signalling relations curated in SPIKE. Organism: Homo sapiens.

- Interacts with: MCC (Y2H) [PMID 17145710]; IKBKE (Y2H) [PMID 17145710, 17353931]; TNIK (Y2H) [PMID 17145710]; VHL (Y2H) [PMID 17145710]